Organism: Homo sapiens

Transport:
Ascorbic acid: Intestine, Epithelial Cell => Blood Vessel (Active); transporter in Intestine, Epithelial Cell, Cell Membrane

Function:
Sodium/ascorbate cotransporter. Mediates electrogenic uptake of vitamin C, with a stoichiometry of 2 Na(+) for each ascorbate

Enzyme or complex: Solute carrier family 23 member 1 (SLC23A1, UniProt Q9UHI7)